A compound

[Properties]
  Formula: C2H2O2XR

[Reactions]
  this compound + H2O <=> (R)-2-Hydroxyacid + Halide (R03830, EC 3.8.1.10, 3.8.1.2)
  this compound + H2O <=> (S)-2-Hydroxyacid + Halide (R07309, EC 3.8.1.11)

Name of this compound: (S)-2-Haloacid
KEGG compound C02103

[Comment]
  Generic compound in reaction hierarchy

[Cross-references]
  PubChem: 5185
  ChEBI: 15791
